Organism: Homo sapiens
Source: HGNC, mainclass

Members (7):
MOB1A, MOB1B, MOB2, MOB3A, MOB3B, MOB3C, MOB4

Category: MOB kinase activators